Compound: (+)-beta-Chamigrene
KEGG compound C19908

Properties:
- Formula: C15H24
- Exact mass: 204.1878
- Mol weight: 204.35

Reactions:
- trans,trans-Farnesyl diphosphate <=> (+)-beta-Chamigrene + Diphosphate (R10598, EC 4.2.3.78)

Pathways:
- Sesquiterpenoid and triterpenoid biosynthesis (map00909)

Cross-references:
- PubChem: 135626374
